Drug group: Trametinib
KEGG drug group DG00723

## Class
* Antineoplastic
* DG03137  MEK inhibitor

## Members
* D10175  Trametinib (USAN)
* D10176  Trametinib dimethyl sulfoxide (JAN/USAN)  <JP/US>

## Comment
* ATC code: L01EE01
